ITPKB (inositol-trisphosphate 3-kinase B)
Signalling relations curated in SPIKE. Organism: Homo sapiens.

- Upstream: MYC inhibits (-) ITPKB by transcription regulation. MYC putative target genes [Zeller 2006, PMID 17093053]
- Interacts with: PSME3 (IP) [PMID 16189514, 16713569]